MNXR165770: reaction in the MetaNetX namespace

Reaction: N(6)-(6-O-phospho-D-fructosyl)-L-lysyl-[protein] + H2O = L-lysyl-[protein] + aldehydo-D-glucose 6-phosphate
Not balanced or not checked.
Compounds:
- N(6)-(6-O-phospho-D-fructosyl)-L-lysyl-[protein] (MNXM1091157; rheaG:15791)
- H2O (WATER; mnx:WATER), H2O, charge 0, SMILES [H]O[H]
- L-lysyl-[protein] (MNXM1091310; rheaG:9752)
- aldehydo-D-glucose 6-phosphate (MNXM1364110; chebi:57584), C6H11O9P, charge -2, SMILES O=C[C@H](O)[C@@H](O)[C@H](O)[C@H](O)COP(=O)([O-])[O-]

The same reaction in each source database:
- Rhea 15945: aldehydo-D-glucose 6-phosphate + L-lysyl-[protein] = N(6)-(6-O-phospho-D-fructosyl)-L-lysyl-[protein] + H2O
